High-throughput cluster 26
Organism: Saccharomyces cerevisiae S288C
Source: YHTP2008, clusters from affinity purification and mass spectrometry

Subunits:
ARP7
ARP9
CRZ1
PDR1
RTT102
SNF11
SNF12
SNF2
SNF5
SNF6
SWI1
SWI3
SWP82
TAF14

Related known complex: SWI/SNF transcription activator complex; Kornberg's mediator (SRB) complex; TAFIIs; TFIIF; RSC complex;